Hexahydro-1,3,5-Trinitro-1,3,5-Triazine (anaerobic) degradation pathway (EAWAG Biocatalysis/Biodegradation Database)

Hexahydro-1,3,5-trinitro-1,3,5-triazine, commonly known as RDX (Royal Demolition eXplosive), is a reduced symmetrical triazine ring compound rendered explosively unstable by the three N-nitro substituents. RDX is a synthetic product that does not occur naturally in the environment. RDX is also known as cyclonite and hexagen.
RDX is degraded both aerobically and anaerobically by microorganisms. The biodegradation of RDX in anaerobic sludge shows that at least two degradation routes are involved. In one route, RDX is reduced to give nitroso derivatives hexahydro-1-nitroso-3,5-dinitro-1,3,5-triazine (MNX) and hexahydro-1,3-dinitroso-5-nitro-1,3,5-triazine (DNX). In the second route, methylenedinitramine and bis(hydroxymethyl)nitramine are formed (Hawari et al., 2000).
Many microorganisms such as Morganella morganii B2, Enterobacter cloacae 96-3, Providencia rettgeri, Citrobacter freundii, Stenotrophomonas maltophilia PB1, Desulfovibrio spp. are known to anerobically degrade RDX, but it is often not known which pathway they use. A Type I nitroreductase present in enteric bacteria is responsible for the nitroreduction of explosives RDX and TNT (Kitts et al., 2000). Nitrate ester reductases that degrade explosives are related in sequence and structure to Old Yellow Enzyme (Williams et al., 2001).
The following is a text-format RDX degradation pathway map. Organisms which can initiate the pathway are given, but other organisms may also carry out later steps. Follow the links for more information on compounds or reactions.
[----------------Graphic (17k)-------------------][---------------------- Graphic (15k)-----------------------]

Reactions in order from the starting compound:
1. Type I nitroreductase (EC 1.6.99.1): Hexahydro-1,3,5-trinitro-1,3,5-triazine + 2NAD(P)H => Hexahydro-1-nitroso-3,5-dinitro-1,3,5-triazine + H2O + 2NAD(P)+; rule bt0033: Nitro to Nitroso; reference: Hawari J, Halasz A, Sheremata T, Beaudet S, Groom C, Paquet L, Rhofir C, Ampleman G, Thiboutot S. Appl Environ Microbiol (2000) 66(6): 2652-7.
2. no enzyme named: Hexahydro-1,3,5-trinitro-1,3,5-triazine + 2H2O => Methylenedinitramine + bis(Hydroxymethyl)nitramine; reference: Hawari J, Halasz A, Sheremata T, Beaudet S, Groom C, Paquet L, Rhofir C, Ampleman G, Thiboutot S. Appl Environ Microbiol (2000) 66(6): 2652-7.
3. Type I nitroreductase (EC 1.6.99.1): Hexahydro-1-nitroso-3,5-dinitro-1,3,5-triazine + 2NAD(P)H => Hexahydro-1,3-dinitroso-5-nitro-1,3,5-triazine + H2O + 2NAD(P)+; rule bt0033: Nitro to Nitroso; reference: Hawari J, Halasz A, Sheremata T, Beaudet S, Groom C, Paquet L, Rhofir C, Ampleman G, Thiboutot S. Appl Environ Microbiol (2000) 66(6): 2652-7.
4. no enzyme named: Methylenedinitramine => Hydroxymethylnitramine + N2O; reference: Hawari J, Halasz A, Sheremata T, Beaudet S, Groom C, Paquet L, Rhofir C, Ampleman G, Thiboutot S. Appl Environ Microbiol (2000) 66(6): 2652-7.
5. no enzyme named: bis(Hydroxymethyl)nitramine => Formaldehyde + Nitramine; reference: Hawari J, Halasz A, Sheremata T, Beaudet S, Groom C, Paquet L, Rhofir C, Ampleman G, Thiboutot S. Appl Environ Microbiol (2000) 66(6): 2652-7.
6. Type I nitroreductase (EC 1.6.99.1): Hexahydro-1,3-dinitroso-5-nitro-1,3,5-triazine + 2NAD(P)H => Hexahydro-1,3,5-trinitroso-1,3,5-triazine + H2O + 2NAD(P)+; rule bt0033: Nitro to Nitroso; reference: Hawari J, Halasz A, Sheremata T, Beaudet S, Groom C, Paquet L, Rhofir C, Ampleman G, Thiboutot S. Appl Environ Microbiol (2000) 66(6): 2652-7.
7. no enzyme named: Hydroxymethylnitramine => Nitramine + Formaldehyde; reference: Hawari J, Halasz A, Sheremata T, Beaudet S, Groom C, Paquet L, Rhofir C, Ampleman G, Thiboutot S. Appl Environ Microbiol (2000) 66(6): 2652-7.
8. no enzyme named: Nitramine => Nitrous oxide + H2O; reference: Hawari J, Halasz A, Sheremata T, Beaudet S, Groom C, Paquet L, Rhofir C, Ampleman G, Thiboutot S. Appl Environ Microbiol (2000) 66(6): 2652-7.
9. no enzyme named: Hexahydro-1,3,5-trinitroso-1,3,5-triazine + 6H2O => Nitrous oxide + 18H+ + 18e- + 3CO2; reference: Groom CA, Beaudet S, Halasz A, Paquet L, Hawari J. J Chromatogr A (2001) 909(1): 53-60.

Text map:
    Hexahydro-1,3,5-trinitro-1,3,5-triazine                  Hexahydro-1,3,5-trinitro-1,3,5-triazine
         Morganella morganii strain B2                                  anaerobic consortia
                      |                                                         |
                      | type I                                                  | A
                      | nitroreductase                          +---------------+----------------+
                      |                                         |                                |
                      v                                         |                                |
           Hexahydro-1-nitroso-3,5-                             v                                v
            dinitro-1,3,5-triazine                     Methylenedinitramine         bis(Hydroxymethyl)nitramine
                      |                                         |                                |
                      | type I                                  |                                |
                      | nitroreductase                          | B                              | D
                      |                                         |                                | spontaneous
                      |                                         |                                |
                      v                                         v                                |
          Hexahydro-1,3-dinitroso-5-                  Hydroxymethylnitramine                     |
             nitro-1,3,5-triazine                               |                                |
                      |                                         | E                              |
                      | type I                                  | spontaneous                    |
                      | nitroreductase                          |                                |
                      |                                         +---------------+----------------+
                      |                                                         |
                      v                                                         |
          Hexahydro-1,3,5-trinitroso-                                           |
                1,3,5-triazine                                                  |
                      |                                                         v
                      |                                           Formaldehyde  +    Nitramine
                      v                                                 |                |
                      | C                                               |                | F
                      |                                                 |                | spontaneous
                      |                                                 |                |
                      v                                                 v                v
       Carbon Dioxide + Nitrous Oxide                                 to the       Nitrous oxide
                                                               C1 Metabolic Cycle